Relations between molecules in a Homo sapiens pathway from PathBank.
The pairs below are inferred automatically from reactions and complexes. Any citations are for those, not for the pair itself.

Each of ABCC8, ABCC9, KCNA5, KCND3, KCNE1, KCNE2, KCNH2, KCNIP2, KCNJ11, KCNJ2, KCNJ3, KCNJ4, KCNJ5, KCNJ8, KCNK1, KCNQ1 catalyses a step that precedes the step catalysed by ATP1A1, ATP1A2, ATP1A3, ATP1A4, ATP1B1, ATP1B2, ATP1B3, FXYD2 [PMID 2430951, 2477373, 2559024, 2838329, 8798450, 8918259 and 64 more]; HCN4.
Each of ALG10B, SNTA1, SNTB1, SNTB2 catalyses a step that precedes the step catalysed by ATP1A1, ATP1A2, ATP1A3, ATP1A4, ATP1B1, ATP1B2, ATP1B3, FXYD2, HCN4.
Each of ATP1A1, ATP1A2, ATP1A3, ATP1A4, ATP1B1, ATP1B2, ATP1B3, FXYD2 catalyses a step that precedes the step catalysed by ABCC8, ABCC9, KCNA5, KCND3, KCNE1, KCNE2, KCNH2, KCNIP2, KCNJ11, KCNJ2, KCNJ3, KCNJ4, KCNJ5, KCNJ8, KCNK1, KCNQ1 [PMID 2430951, 2477373, 2559024, 2838329, 8798450, 8918259 and 64 more]; ALG10B, SNTA1, SNTB1, SNTB2; DLG1, SCN5A, SCNN1A, SCNN1B, SCNN1D, SCNN1G [PMID 1309946, 1325650, 2430951, 2477373, 2559024, 2838329 and 51 more]; SLC8A1 [PMID 1374913, 2430951, 2477373, 2559024, 2838329, 8021246 and 12 more].
Each of CACNA1C, CACNA2D2, CACNB1, TRPV5 catalyses a step that precedes the step catalysed by RYR2; SLC8A1 [PMID 1309948, 1374913, 2457808, 2844759, 5961668, 6218823 and 54 more].
Each of CACNA1G, CACNA1H catalyses a step that precedes the step catalysed by RYR2, SLC8A1.
Each of DLG1, SCN5A, SCNN1A, SCNN1B, SCNN1D, SCNN1G catalyses a step that precedes the step catalysed by ATP1A1, ATP1A2, ATP1A3, ATP1A4, ATP1B1, ATP1B2, ATP1B3, FXYD2 [PMID 1309946, 1325650, 2430951, 2477373, 2559024, 2838329 and 51 more]; HCN4.
HCN4 catalyses a step that precedes the step catalysed by ABCC8, ALG10B, DLG1, KCNA5, KCND3, KCNE1, KCNE2, KCNH2, KCNIP2, KCNJ2, KCNJ3, KCNJ4, KCNJ5, KCNJ8, KCNK1, KCNQ1, SCN5A, SCNN1A, SCNN1B, SCNN1D, SCNN1G, SLC8A1, SNTA1, SNTB1, SNTB2; ABCC9, KCNJ11 [PMID 9023774, 9230439, 9452476, 9831708, 10025409, 10219239 and 55 more].
SLC8A1 catalyses a step that precedes the step catalysed by ATP1A1, ATP1A2, ATP1A3, ATP1A4, ATP1B1, ATP1B2, ATP1B3, FXYD2 [PMID 1374913, 2430951, 2477373, 2559024, 2838329, 8021246 and 12 more]; CACNA1C, CACNA2D2, CACNB1, TRPV5 [PMID 1309948, 1374913, 2457808, 2844759, 5961668, 6218823 and 54 more]; CACNA1G, CACNA1H, HCN4.
Each of ABCC8, ABCC9, KCNA5, KCND3, KCNE1, KCNE2, KCNH2, KCNIP2, KCNJ11, KCNJ2, KCNJ3, KCNJ4, KCNJ5, KCNJ8, KCNK1, KCNQ1 controls transport of the chemical potassium(1+) [PMID 9023774, 9230439, 9452476, 9831708, 10025409, 10219239 and 51 more].
Each of ALG10B, DLG1 controls transport of the chemical potassium(1+).
Each of ATP1A1, ATP1A2, ATP1A3, ATP1A4, ATP1B1, ATP1B2, ATP1B3 controls transport of the chemical sodium(1+) [PMID 2430951, 2477373, 2559024, 2838329, 8798450, 8918259 and 7 more]; potassium(1+) [PMID 2430951, 2477373, 2559024, 2838329, 8798450, 8833915 and 10 more].
Each of CACNA1C, CACNA2D2 controls transport of the chemical calcium(2+) [PMID 1309948, 2457808, 2844759, 5961668, 6218823, 7641683 and 63 more].
Each of CACNA1G, CACNA1H controls transport of the chemical calcium(2+).
Each of CACNB1, TRPV5 controls transport of the chemical calcium(2+) [PMID 1309948, 2457808, 2844759, 5961668, 6218823, 8107964 and 49 more].
FXYD2 controls transport of the chemical potassium(1+), sodium(1+) [PMID 2430951, 2477373, 2559024, 2838329, 8798450, 8918259 and 7 more].
HCN4 controls transport of the chemical sodium(1+); potassium(1+) [PMID 9023774, 9230439, 9452476, 9831708, 10025409, 10219239 and 51 more].
RYR2 controls transport of the chemical calcium(2+) [PMID 2298749, 2321095, 2536303, 7588753, 8809036, 9395096 and 10 more].
Each of SCN5A, SCNN1A, SCNN1B, SCNN1D, SCNN1G controls transport of the chemical sodium(1+) [PMID 1309946, 1325650, 7720699, 8626462, 8987816, 9037075 and 38 more].
SLC8A1 controls transport of the chemical calcium(2+), sodium(1+) [PMID 1374913, 8021246, 12406570, 20298697, 26421717].
Each of SNTA1, SNTB1, SNTB2 controls transport of the chemical sodium(1+).
Found in complexes with one another: ATP1A1, ATP1A2, ATP1A3, ATP1A4, ATP1B1, ATP1B2, ATP1B3, FXYD2 [PMID 14681455, 18075585, 19542013, 21228272, 25772291, 35803952 and 1 more].
Found in complexes with one another: ABCC8, ABCC9, KCNJ11, KCNJ8 [PMID 9182806, 9382894, 9488482, 9831708, 10194514, 14681455 and 6 more].
Found in complexes with one another: SCN5A, SNTA1, SNTB1, SNTB2 [PMID 14681455, 19899002, 29068540].
Found in complexes with one another: ALG10B, KCNE2, KCNH2 [PMID 10219239, 14681455].
Found in complexes with one another: CACNA1C, CACNA2D2, CACNB1.
Found in complexes with one another: CACNA1G, CACNA1H.
Found in complexes with one another: DLG1, KCNA5.
Found in complexes with one another: KCND3, KCNIP2.
Found in complexes with one another: KCNE1, KCNQ1 [PMID 12623297, 14681455, 20974964, 25037568].
Found in complexes with one another: KCNJ2, KCNJ4.
Found in complexes with one another: KCNJ3, KCNJ5 [PMID 9478984, 9765280, 14681455].
Found in complexes with one another: TPM1, TPM2.

Genes (45): ABCC8, ABCC9, ALG10B, ATP1A1, ATP1A2, ATP1A3, ATP1A4, ATP1B1, ATP1B2, ATP1B3, CACNA1C, CACNA1G, CACNA1H, CACNA2D2, CACNB1, DLG1, FXYD2, HCN4, KCNA5, KCND3, KCNE1, KCNE2, KCNH2, KCNIP2, KCNJ11, KCNJ2, KCNJ3, KCNJ4, KCNJ5, KCNJ8, KCNK1, KCNQ1, RYR2, SCN5A, SCNN1A, SCNN1B, SCNN1D, SCNN1G, SLC8A1, SNTA1, SNTB1, SNTB2, TPM1, TPM2, TRPV5
Small molecules (3): calcium(2+); potassium(1+); sodium(1+)

Pathway: Striated Muscle Contraction